Text mining of the figure suggests these Homo sapiens genes: CD4, TLR2, MYD88, 100187907

Caption: A proposed mode for the mechanisms and functions of IL-10-producing B cells induced by TRAPs. Membrane-bound HMGB1 on the intact TRAPs activate TLR2 on B cells, leading to TLR-mediated MyD88/NF-κB activation and secretion of IL-10 that may impair antitumor T cell response and ultimately lead to tumor growth.
Paper: Tumor-released autophagosomes induce IL-10-producing B cells with suppressive activity on T lymphocytes via TLR2-MyD88-NF-κB signal pathway. Meng Zhou, et al. Oncoimmunology. 2016 Jul;5(7):e1180485. PMC5006924, Figure 7
Pathway figure: IL-10-producing B cells induced by TRAPs
